Organism: Pseudomonas stutzeri A1501
Source: RegPrecise 3
Regulator type: RNA regulatory element
Size: 1 genes in 1 operons
Method: comparative genomics reconstruction; positions are relative to the first gene's start codon

Regulated operons:
Operon rpsO
  Element: GTCATGCCTCTTTAT... at -61 (score 52.7)
  rpsO (PST_3307): SSU ribosomal protein S15p (S13e)

Regulon: S15 regulon
Biological process: Ribosome biogenesis
Regulator family: RF00114
Regulog: S15 - Pseudomonadaceae
